Venlafaxine Hydrochloride
Rattus norvegicus, Comparative Toxicogenomics Database, MeSH D000069470

Venlafaxine Hydrochloride results in increased expression of mRNA:
- Ace, Acvr1c, Adam10, Ago2, Ahr, Akap5, Alcam, Arhgef9, Ascl1, Atp2b3, Atrx, Cacnb4, Camk2a, Celf2, Cnbp, Cnr1, Cntn2, Cox17, Cpd, Cxxc4, Dab2, Ddah1, Dnmt3a, Dpp4, Ednrb, Gabrb1, Gabrb2, Gas6, Gda, Gfap, Gnao1, Gria1, Hook2, Il1rapl1, Kcnc2, Kcnk1, Klf6, Klhl24, Lman1, Lpl, Magi2, Map2, Mpp2, Nell2, Neurod1, Nfix, Pde4b, Pde4d, Pou3f2, Ppp1ca, Ppp1r3a, Prkce, Prkg2, Pyy, Rab14, Rab4b, Sgtb, Shank2, Sipa1l1, Slc26a3, Slc4a4, Slc5a1, Slc6a6, Spn, Stau2, Stk39, Tacr3, Tcf4, Tshr, Vcpip1, Vdac1, Wdfy1, Zfp24 (PMID 25423262)
- Bdnf, Syp (PMID 17950272)
- Arc (PMID 14580947)
- Serpini1 (PMID 16637596)
- Sod1 (PMID 10721683)

Venlafaxine Hydrochloride results in decreased expression of mRNA:
- Ap2b1, Arf3, Ascl1, Bcl2, Calm3, Cd47, Clns1a, Clstn2, Enpp1, Epha5, Gad2, Gas2, Glp1r, Gria3, Hcn1, Kif1b, Kif2b, Kif5a, Mfng, Mmp9, Myo5a, Negr1, Nptxr, Ntrk2, Ntrk3, Pdap1, Pdia3, Pgrmc1, Pim3, Ppp1r9b, Ppp3r1, Prap1, Prdx1, Rims1, Rph3a, Slc2a4, Sqstm1, Syn2, Thbd, Txn2, Ucp3, Unc13b, Vamp1, Vegfb (PMID 25423262)
- Nr3c1, Nr3c2 (PMID 11406320)

Venlafaxine Hydrochloride affects the expression of mRNA:
- Adgrl1, Camk2b, Camk2g, Cdh22, Gnaq, Grin2a, Grin2b, Pdpk1, Pex2, Sv2b, Synj2 (PMID 25423262)

Venlafaxine Hydrochloride results in increased expression of protein:
- Akt1, Ctnnb1 (PMID 18511088)
- Arc (PMID 15087240)

Venlafaxine Hydrochloride results in increased phosphorylation of protein:
- Mapk1, Mapk3 (PMID 18511088)

Venlafaxine Hydrochloride results in decreased expression of protein:
- Ar (PMID 36063371)

Interactions in context:
- Chloroquine inhibits the reaction [Venlafaxine Hydrochloride inhibits the reaction [Rotenone results in increased expression of ACTA2 protein]] (PMID 35104487)
- Venlafaxine Hydrochloride inhibits the reaction [Rotenone results in increased expression of ACTA2 protein] (PMID 35104487)
- Venlafaxine Hydrochloride inhibits the reaction [Cisplatin results in decreased expression of ALB protein] (PMID 29852128)
- Chloroquine inhibits the reaction [Venlafaxine Hydrochloride inhibits the reaction [Rotenone results in increased expression of BAX protein]] (PMID 35104487)
- Venlafaxine Hydrochloride inhibits the reaction [Cisplatin results in increased expression of BAX protein] (PMID 29852128)
- Venlafaxine Hydrochloride inhibits the reaction [Rotenone results in increased expression of BAX protein] (PMID 35104487)
- Chloroquine inhibits the reaction [Venlafaxine Hydrochloride inhibits the reaction [Rotenone results in decreased expression of BCL2 protein]] (PMID 35104487)
- Venlafaxine Hydrochloride inhibits the reaction [Cisplatin results in decreased expression of BCL2 protein] (PMID 29852128)
- Venlafaxine Hydrochloride inhibits the reaction [Rotenone results in decreased expression of BCL2 protein] (PMID 35104487)
- Chloroquine inhibits the reaction [Venlafaxine Hydrochloride inhibits the reaction [Rotenone results in decreased expression of BECN1 protein]] (PMID 35104487)
- Venlafaxine Hydrochloride inhibits the reaction [Rotenone results in decreased expression of BECN1 protein] (PMID 35104487)
- Chloroquine inhibits the reaction [Venlafaxine Hydrochloride inhibits the reaction [Rotenone results in increased expression of CASP3 protein]] (PMID 35104487)
- Venlafaxine Hydrochloride inhibits the reaction [Cisplatin results in increased cleavage of CASP3 protein] (PMID 29852128)
- Venlafaxine Hydrochloride inhibits the reaction [Rotenone results in increased expression of CASP3 protein] (PMID 35104487)
- Nitric Oxide promotes the reaction [Venlafaxine Hydrochloride inhibits the reaction [3-nitropropionic acid results in decreased activity of CAT protein]] (PMID 20305041)
- Venlafaxine Hydrochloride inhibits the reaction [3-nitropropionic acid results in decreased activity of CAT protein] (PMID 20305041)
- Venlafaxine Hydrochloride inhibits the reaction [Cisplatin results in decreased activity of CAT protein] (PMID 29852128)
- Chloroquine inhibits the reaction [Venlafaxine Hydrochloride inhibits the reaction [Rotenone results in increased expression of HDAC6 protein]] (PMID 35104487)
- Venlafaxine Hydrochloride inhibits the reaction [Rotenone results in decreased expression of HDAC6 protein] (PMID 35104487)
- Venlafaxine Hydrochloride inhibits the reaction [Rotenone results in increased expression of HDAC6 protein] (PMID 35104487)
- Chloroquine inhibits the reaction [Venlafaxine Hydrochloride inhibits the reaction [Rotenone results in decreased lipidation of MAP1LC3B protein]] (PMID 35104487)
- Venlafaxine Hydrochloride inhibits the reaction [Rotenone results in decreased lipidation of MAP1LC3B protein] (PMID 35104487)
- Chloroquine inhibits the reaction [Venlafaxine Hydrochloride inhibits the reaction [Rotenone results in decreased expression of PRKN protein]] (PMID 35104487)
- Venlafaxine Hydrochloride inhibits the reaction [Rotenone results in decreased expression of PRKN protein] (PMID 35104487)
- Venlafaxine Hydrochloride inhibits the reaction [Cisplatin results in increased expression of RELA protein] (PMID 29852128)
- Chloroquine inhibits the reaction [Venlafaxine Hydrochloride inhibits the reaction [Rotenone results in decreased expression of SQSTM1 protein]] (PMID 35104487)
- Venlafaxine Hydrochloride inhibits the reaction [Rotenone results in decreased expression of SQSTM1 protein] (PMID 35104487)
- Venlafaxine Hydrochloride inhibits the reaction [Cisplatin results in increased expression of TP53 protein] (PMID 29852128)

Effects on cell and tissue processes:
- Venlafaxine Hydrochloride inhibits the reaction [Cisplatin results in increased apoptotic process], in Kidney Tubules (PMID 29852128)
- Chloroquine inhibits the reaction [Venlafaxine Hydrochloride inhibits the reaction [Rotenone results in increased cell death]], in Neostriatum, Dopaminergic Neurons (PMID 35104487)
- Chloroquine inhibits the reaction [Venlafaxine Hydrochloride inhibits the reaction [Rotenone results in increased cell death]], in Substantia Nigra, Dopaminergic Neurons (PMID 35104487)
- Venlafaxine Hydrochloride inhibits the reaction [Rotenone results in increased cell death], in Neostriatum, Dopaminergic Neurons (PMID 35104487)
- Venlafaxine Hydrochloride inhibits the reaction [Rotenone results in increased cell death], in Substantia Nigra, Dopaminergic Neurons (PMID 35104487)
- Venlafaxine Hydrochloride inhibits the reaction [Cisplatin results in decreased cell growth] (PMID 29852128)
- Venlafaxine Hydrochloride inhibits the reaction [Cisplatin affects creatinine metabolic process], in Serum (PMID 29852128)
- Chloroquine inhibits the reaction [Venlafaxine Hydrochloride inhibits the reaction [[Rotenone affects dopamine metabolic process] which results in decreased abundance of Dopamine]], in Neostriatum (PMID 35104487)
- Venlafaxine Hydrochloride inhibits the reaction [[Rotenone affects dopamine metabolic process] which results in decreased abundance of Dopamine], in Neostriatum (PMID 35104487)
- Venlafaxine Hydrochloride affects exploration behavior (PMID 36063371)
- Venlafaxine Hydrochloride inhibits the reaction [Cisplatin results in decreased glutathione biosynthetic process], in Kidney (PMID 29852128)
- Chloroquine inhibits the reaction [Venlafaxine Hydrochloride inhibits the reaction [Rotenone results in increased histone H3 acetylation]], in Neostriatum (PMID 35104487)
- Venlafaxine Hydrochloride inhibits the reaction [Rotenone results in increased histone H3 acetylation], in Neostriatum (PMID 35104487)
- Venlafaxine Hydrochloride inhibits the reaction [Cisplatin results in increased lactate dehydrogenase activity], in Serum (PMID 29852128)
- Venlafaxine Hydrochloride inhibits the reaction [Cisplatin results in increased lipid catabolic process], in Kidney (PMID 29852128)
- Chloroquine inhibits the reaction [Venlafaxine Hydrochloride inhibits the reaction [Rotenone results in decreased locomotion involved in locomotory behavior]] (PMID 35104487)
- Venlafaxine Hydrochloride inhibits the reaction [Rotenone results in decreased locomotion involved in locomotory behavior] (PMID 35104487)
- Venlafaxine Hydrochloride results in decreased monoatomic ion transport, in Pulmonary Artery, Myocytes, Smooth Muscle (PMID 9950882)
- Venlafaxine Hydrochloride inhibits the reaction [Cisplatin promotes the reaction [Acetylcholine results in increased muscle contraction]], in Urinary Bladder (PMID 29852128)
- Venlafaxine Hydrochloride inhibits the reaction [Cisplatin results in increased necrotic cell death] (PMID 29852128)
- Venlafaxine Hydrochloride inhibits the reaction [Cisplatin results in decreased nitric oxide biosynthetic process], in Kidney (PMID 29852128)
- Chloroquine inhibits the reaction [Venlafaxine Hydrochloride inhibits the reaction [[Rotenone affects norepinephrine metabolic process] which results in decreased abundance of Norepinephrine]], in Hippocampus (PMID 35104487)
- Venlafaxine Hydrochloride inhibits the reaction [[Rotenone affects norepinephrine metabolic process] which results in decreased abundance of Norepinephrine], in Hippocampus (PMID 35104487)
- Venlafaxine Hydrochloride results in increased positive regulation of succinate dehydrogenase activity, in Prefrontal Cortex (PMID 20347017)
- Chloroquine inhibits the reaction [Venlafaxine Hydrochloride inhibits the reaction [[Rotenone results in decreased protein lipidation] which results in decreased lipidation of MAP1LC3B protein]], in Neostriatum (PMID 35104487)
- Venlafaxine Hydrochloride inhibits the reaction [[Rotenone results in decreased protein lipidation] which results in decreased lipidation of MAP1LC3B protein], in Neostriatum (PMID 35104487)
- Venlafaxine Hydrochloride inhibits the reaction [Cisplatin affects regulation of glomerular filtration], in Kidney (PMID 29852128)
- Chloroquine inhibits the reaction [Venlafaxine Hydrochloride inhibits the reaction [[Rotenone affects serotonin metabolic process] which results in decreased abundance of Serotonin]], in Hippocampus (PMID 35104487)
- Venlafaxine Hydrochloride inhibits the reaction [[Rotenone affects serotonin metabolic process] which results in decreased abundance of Serotonin], in Hippocampus (PMID 35104487)
- Venlafaxine Hydrochloride affects social behavior (PMID 36063371)
- Venlafaxine Hydrochloride affects sperm motility, in Epididymis, Spermatozoa (PMID 36063371)
- Venlafaxine Hydrochloride inhibits the reaction [Cisplatin results in decreased superoxide dismutase activity], in Kidney (PMID 29852128)
- Chloroquine inhibits the reaction [Venlafaxine Hydrochloride inhibits the reaction [Rotenone affects swimming behavior]] (PMID 35104487)
- Venlafaxine Hydrochloride inhibits the reaction [Rotenone affects swimming behavior] (PMID 35104487)
- Venlafaxine Hydrochloride affects urea metabolic process, in Serum (PMID 36063371)
- [Venlafaxine Hydrochloride affects urea metabolic process] which results in increased abundance of Urea, in Serum (PMID 36063371)
- Venlafaxine Hydrochloride affects xanthine metabolic process, in Serum (PMID 36063371)
- [Venlafaxine Hydrochloride affects xanthine metabolic process] which results in increased abundance of Uric Acid, in Serum (PMID 36063371)
